Pathway figure: Legionella secreted effectors and innate immune responses
Paper: Legionella secreted effectors and innate immune responses. Zhao-Qing Luo. Cell Microbiol. ;14(1):19-27. PMC3538141, F1

Caption: L. pneumophila translocates a large number of effectors into host cytosol via the Dot/Icm type IV secretion system to facilitate its intracellular replication. Host protein synthesis inhibition by 5 effectors, including three glucosyltransferases (Lgt1-3), SidL and SidL led to inefficient resynthesis of the NF-κB inhibitor IκB and NFκB activation. LegK1 and LnaB activate NF-κB, most likely by initiating the kinase cascade that ultimately causes phosphorylation and subsequent degradation of IκB. Nuclear translocation of NF-κB leads to cytokine production and the induction of anti-apoptotic genes. A yet unidentified set of effectors induces the MAP kinase pathway, leading to similar effects. Undefined effectors or DNA/RNA released by the Dot/Icm transporter induce expression of type I interferon, a process which is inhibited by the effector SdhA. Membrane remodeling of the bacterial phagosome (I) is achieved by a set of effectors, some of which are well-characterized, including RalF, SidM/DrrA, LepB, SidD, AnkX, SidJ and LegK2. Inhibition of phagolysosomal fusion (II) probably is mediated by AnkX, and very likely other yet unidentified effectors. Dashed lines indicate undefined effectors involved in the specified pathway. For clarity, pyroptotic cell death caused by flagellin, which reaches the cytosol probably via the Dot/Icm transporter is not shown. CREB, cAMP response element-binding protein; EE, early endosome; LE, late endosome; ER, endoplasmic reticulum; MAPK, mitogen-activated protein (MAP) kinases; N, nucleus; PM, plasma membrane.
